LIMA1: pathway-derived functional interactions
Reactome functional interaction network. Organism: Homo sapiens.

LIMA1 is functionally linked, without direction, to [same complex, shared input] CDH1, CTNNA1, CTNNB1, CTNND1.